Caption: Levels of Trx1/sCD30 and Treg/Th1/Th17 cytokine in serum, tissue, or tumor microenvironment are prognostic and stratification biomarkers for clinical treatment. The CD30/Trx1 system is a potential target in tumor therapy aimed at the simultaneous optimization of the redox and immune system regulation. Normal levels of sCD30 and Trx1 are positive (benefit) biomarkers reflecting the normal functioning of extracellular pathways, while normal levels of Treg/Th1/Th17 cytokines are positive (benefit) biomarkers for the normal functioning of intracellular pathways. Abnormal levels (higher levels of sCD30, Trx1, and Th17 and lower levels of Treg and Th1) are negative (risk) biomarkers for the abnormal functioning of CD30/Trx1 target pathways and so for immunological deficit and a lack of response to therapy
Paper: The potential role of thioredoxin 1 and CD30 systems as multiple pathway targets and biomarkers in tumor therapy. Anna Maria Berghella, et al. Cancer Immunol Immunother. 2011 Oct;60(10):1373-1381. PMC3176405, F3
Pathway figure: Levels of Trx1/sCD30 and Treg/Th1/Th17 cytokine in serum, tissue, or tumor microenvironment are prognostic and stratification biomarkers for clinical treatment
